Members of one enzyme class:

- With NAD(+) or NADP(+) as acceptor
- With a cytochrome as acceptor
- With oxygen as acceptor
- With a disulfide as acceptor
- With a quinone or similar compound as acceptor
- With an iron-sulfur protein as acceptor
- With a flavin as acceptor
- With a copper protein as acceptor
- With other, known, acceptors
- With other acceptors

These make up enzyme class EC 1.17.-.-: Oxidoreductases > Acting on CH or CH2 groups.
